Organism: Homo sapiens

Regulation collected from pathway and interaction resources:
1. Binding partners, no direction known: ATN1 [HPRD, Lit-BM-17, SPIKE; PMID 16713569]; ATXN1 [HPRD, IntAct, Lit-BM-17, SPIKE; PMID 16713569, 32814053]; CCNK [HPRD, SPIKE; PMID 16189514]; CHAC1 [HPRD, InnateDB, SPIKE; PMID 16189514]; CLASRP [HPRD, SPIKE; PMID 16189514]; CLDN7 [HPRD, SPIKE; PMID 16189514]; DAZAP2 [HPRD, HuRI, IntAct, SPIKE; PMID 16189514, 19060904, 25416956, 32296183]; DTX2 [HPRD, SPIKE; PMID 16189514]; DVL2 [HPRD, SPIKE; PMID 16189514]; EFEMP2 [HPRD, InnateDB, SPIKE; PMID 16189514]; EWSR1 [HPRD, SPIKE; PMID 16189514]; FBF1 [HPRD, SPIKE; PMID 16189514]; KRTAP19-5 [HuRI, IntAct; PMID 25416956, 32296183]; KRTAP19-7 [HuRI, IntAct; PMID 25416956, 32296183]; LENG8 [HPRD, SPIKE; PMID 16189514]; LZTS2 [HPRD, SPIKE; PMID 16189514]; MAGED1 [HuRI, IntAct; PMID 25416956, 32296183]; NEU4 [HPRD, SPIKE; PMID 16189514]; PITX1 [HPRD, SPIKE; PMID 16189514]; PLOD3 [HPRD, InnateDB, SPIKE; PMID 16189514]; PSMF1 [HPRD, SPIKE; PMID 16189514]; RADIL [HPRD, SPIKE; PMID 16189514]; RBFOX1 [Lit-BM-17, SPIKE; PMID 16713569, 24722188]; RBFOX2 [HPRD, HuRI, SPIKE; PMID 16189514]; RBM11 [HPRD, SPIKE; PMID 16189514]; RBPMS [HPRD, HuRI, IntAct, SPIKE; PMID 16189514, 25416956]; [this gene product] [HPRD, IntAct; PMID 16189514, 20211142, 25416956]; SERF2 [HPRD, HuRI, SPIKE; PMID 16189514]; TENT5B [HPRD, HuRI, IntAct; PMID 16189514, 32296183]; TOLLIP [HPRD, HuRI, IntAct; PMID 16189514, 19447967, 31515488, 32296183]
2. Binding partners, no direction known: TRIP13 [HuRI, IntAct; PMID 19060904, 25416956, 32296183]; UPF1 [HPRD, SPIKE; PMID 15231747]; UTP6 [HPRD, SPIKE; PMID 16189514]; VAC14 [HuRI, IntAct; PMID 25416956, 32296183]; VPS25 [HPRD, SPIKE; PMID 16189514]; ZBTB32 [HINT, HPRD, IntAct, SPIKE; PMID 26871637, 16189514, 19447967, 20211142]; ZBTB32 [HuRI, IntAct; PMID 25416956, 26871637, 32296183]

Intercellular roles and location: intracellular, transmembrane

Target: RHOXF2
Identifier: Q9BQY4
Protein name: Rhox homeobox family member 2